A human disease entry

Genes:
  TNFA (polymorphism) (complement C1q A chain)
  IL-16 (polymorphism) (interleukin 16)

Environmental factors:
  Nickel
  Fragrances
  Cobalt
  Chrominium
  Peru balsam
  Neomycin
  Rubber

Pathways:
  Cytokine-cytokine receptor interaction (hsa04060)

Drugs:
  Triamcinolone acetonide
  Dexamethasone
  Dexamethasone sodium phosphate
  Hydrocortisone
  Hydrocortisone sodium succinate
  Prednisolone
  Prednisolone sodium phosphate
  Prednisone
  Methylprednisolone
  Methylprednisolone sodium succinate
  Methylprednisolone acetate
  Cortisone acetate
  Hydroxyzine hydrochloride
  Hydroxyzine pamoate

This disease is Allergic contact dermatitis.
KEGG disease H01357
Category: Immune system disease

Allergic contact dermatitis (ACD) is a T-cell mediated skin inflammation caused by repeated skin exposure to contact allergens. Although regarded as a dermatosis that is typically triggered by environmental factors, ACD may affect certain individuals more easily than others. A higher risk for polysensitization has been found for polymorphism in the TNFA (TNFA-308) and IL-16 (IL-16-295 C/C) genes.

Classification:
  Human diseases > Immune system diseases > Allergies and autoimmune diseases
  Human diseases > Skin diseases > Skin and soft tissue diseases
  Human diseases in ICD-11 classification > 14 Diseases of the skin > Skin disorders provoked by external factors > EK00  Allergic contact dermatitis

Cross-references:
  ICD-11: EK00
  ICD-10: L23
  MeSH: D017449

References:
  Kezic S et al. Individual susceptibility to occupational contact dermatitis. Ind Health 47:469-78 (2009) doi:10.2486/indhealth.47.469
  Schnuch A et al. Genetic factors in contact allergy--review and future goals. Contact Dermatitis 64:2-23 (2011) doi:10.1111/j.1600-0536.2010.01800.x
  Westphal GA et al. Cytokine gene polymorphisms in allergic contact dermatitis. Contact Dermatitis 48:93-8 (2003) doi:10.1034/j.1600-0536.2003.480208.x
  Toncic RJ et al. Immunology of allergic contact dermatitis. Acta Dermatovenerol Croat 19:51-68 (2011)
  Nosbaum A et al. Allergic and irritant contact dermatitis. Eur J Dermatol 19:325-32 (2009) doi:10.1684/ejd.2009.0686
  Wolf R and Wolf D. Contact dermatitis. Clin Dermatol 18:661-6 (2000) PMID:11173201 [description, env_factor]
  Cohen DE. Contact dermatitis: a quarter century perspective. J Am Acad Dermatol 51:S60-3 (2004) PMID:15243515 [env_factor]
  Macan J et al. Occupational and non-occupational allergic contact dermatitis: a follow-up study. Dermatology 227:321-9 (2013) PMID:24193097 [env_factor]
  Usatine RP and Riojas M. Diagnosis and management of contact dermatitis. Am Fam Physician 82:249-55 (2010) PMID:20672788 [drug]
  Papadakis MA et al. Current Medical Diagnosis & Treatment 2013, Fifty-Second Edition The McGraw-Hill Companies, Inc. (2013) [drug]
